L-arginine degradation via ADI pathway in Streptococcus pyogenes serotype M12 (strain MGAS9429)

Class: Amino-acid degradation

Sub-pathway: carbamoyl phosphate from L-arginine
Step 1 of 2: Arginine deiminase, gene arcA (MGAS9429_Spy1269), UniProt Q1JKW3, EC 3.5.3.6
  L-arginine + H2O = L-citrulline + NH4(+) [RHEA:19597]
  Location: Cytoplasm
  Evidence for the pathway: by sequence model
Step 2 of 2: Ornithine carbamoyltransferase, gene arcB (MGAS9429_Spy1267), UniProt Q1JKW5, EC 2.1.3.3
  carbamoyl phosphate + L-ornithine = L-citrulline + phosphate + H(+) [RHEA:19513]
  Location: Cytoplasm
  Evidence for the pathway: by sequence model
